Possible Homo sapiens genes, matched automatically to the figure's text: DISP1, GAS1, BOC, KIF7, SUFU, SMO, GLI3, GLI2, GSK3B, KIF3A

Caption: Signal transduction in the Hedgehog (Hh) signaling pathway. (A) Hh ligand secretion depends on the transmembrane transporter Dispatched. When Hh ligands bind to PITCH receptors, they inhibit PITCH activity, which allows Smo proteins, which are similar to G-protein-coupled-receptors, to be phosphorylated and transported to the membrane of primary cilia in vertebrates. This prevents the phosphorylation of Gli proteins, promoting their conversion into Gli 2-3A activator form, and moves into the nucleus to activate the expression of Hh-related genes [142]. (B) When no Hh signal is secreted, PITCH inhibits the activation of Smo. The Gli 2-3 complex is retained in the cytosol by SuFu and undergoes partial phosphorylation under the influence of a protein kinase complex (PKA, CK1, and GSK3β). The Gli 2-3 repressor form is synthesized (Gli 2-3R) and translocated into the nucleus, where it binds to the DNA and inhibits the expression of the target genes
Paper: Notch and Hedgehog Signaling Unveiled: Crosstalk, Roles, and Breakthroughs in Cancer Stem Cell Research. Sabina Iluta, et al. Life (Basel). 2025 Feb;15(2). PMC11856057, F2
Pathway figure: Signal transduction in the Hedgehog (Hh) signaling pathway
